Zinc Sulfate
Oncorhynchus mykiss, Comparative Toxicogenomics Database, MeSH D019287

Zinc Sulfate results in increased expression of mRNA:
- G6PD, MTNA, MTNB (PMID 15922008)
- MT1X, MTB, SLC30A1A (PMID 18077514)

Zinc Sulfate results in decreased expression of mRNA:
- GH1, IGF1, IGF2 (PMID 21167956)

Interactions in context:
- [Zinc Sulfate co-treated with Hydrogen Peroxide] results in increased expression of G6PD mRNA (PMID 15922008)
- [Hydrocortisone co-treated with NR3C1 protein] inhibits the reaction [Zinc Sulfate results in increased expression of MT1X mRNA] (PMID 18077514)
- [Zinc Sulfate co-treated with Hydrogen Peroxide] results in increased expression of MTNA mRNA (PMID 15922008)
- [Zinc Sulfate co-treated with Hydrogen Peroxide] results in increased expression of MTNB mRNA (PMID 15922008)
- Hydrocortisone promotes the reaction [Zinc Sulfate results in increased expression of SLC30A1A mRNA] (PMID 18077514)
- Mifepristone inhibits the reaction [[Zinc Sulfate co-treated with Hydrocortisone] results in increased expression of SLC30A1A mRNA] (PMID 18077514)
- [Zinc Sulfate co-treated with Hydrocortisone] results in increased expression of SLC30A1A mRNA (PMID 18077514)
